Regulon: LAR_1807 regulon
Species: Lactobacillus reuteri JCM 1112
Database: RegPrecise 3
Regulator family: GntR/MocR
Regulator locus tag: LAR_1807
Regulog: LAR_1807 - Lactobacillaceae
Regulator type: Transcription factor
Size: 2 genes in 2 operons
Method: comparative genomics reconstruction; positions are relative to the first gene's start codon

Regulated operons:
- azlC. Site: ATATTGTAA-(3)-ATACAATTA at -91 (score 8.2). Genes: azlC (LAR_1806): Branched-chain amino acid transport protein azlC.
- LAR_1807. Site: TAATTGTAT-(3)-TTACAATAT at -35 (score 8.2). Genes: LAR_1807: Transcriptional regulator, GntR family domain / Aspartate aminotransferase (EC 2.6.1.1).
